(-)-curcuhydroquinone (cpd28804) in ModelSEED biochemistry

formula C15H22O2, charge 0, mass 234.338

Formed in:
- 2 H+ + (-)-curcuquinone <=> (-)-curcuhydroquinone (rxn28449)
Consumed in:
- (-)-curcuhydroquinone <=> (+)-heliannuol D (rxn28450)
- (-)-curcuhydroquinone <=> (-)-heliannuol A (rxn28451)
- (-)-curcuhydroquinone <=> (+)-heliannuol F (rxn28457)
- (-)-curcuhydroquinone <=> (-)-heliannuol E (rxn28458)
- (-)-curcuhydroquinone <=> (+)-heliannuol K (rxn28459)